MNXR206589: reaction in the MetaNetX namespace

Reaction: 1-acylglycerone 3-phosphate(2-) (MNXM1563624) + NADPH (MNXM738702) = NADP(+) (MNXM5) + Lysophosphatidic acid (homo sapiens) (MNXM734214)
Not balanced or not checked.
Compounds:
- 1-acylglycerone 3-phosphate(2-) (MNXM1563624; vmhM:C03372), C4H4O7P*, charge -2, SMILES [*]C(=O)OCC(=O)COP(=O)([O-])[O-]
- NADPH (MNXM738702; chebi:57783), C21H26N7O17P3, charge -4, SMILES NC(=O)C1=CN([C@@H]2O[C@H](COP(=O)([O-])OP(=O)([O-])OC[C@H]3O[C@@H](N4C=NC5=C4N=CN=C5N)[C@H](OP(=O)([O-])[O-])[C@@H]3O)[C@@H](O)[C@H]2O)C=CC1
- NADP(+) (MNXM5; chebi:58349), C21H25N7O17P3, charge -3, SMILES NC(=O)C1=CC=C[N+]([C@@H]2O[C@H](COP(=O)([O-])OP(=O)([O-])OC[C@H]3O[C@@H](N4C=NC5=C4N=CN=C5N)[C@H](OP(=O)([O-])[O-])[C@@H]3O)[C@@H](O)[C@H]2O)=C1
- Lysophosphatidic acid (homo sapiens) (MNXM734214; biggM:alpa_hs), C21H41O7P, charge 0, SMILES CCCCCCCC/C=C\CCCCCCCC(=O)OCC(O)COP(=O)(O)O

The same reaction in each source database:
- VMH RE2911C: Nicotinamide adenine dinucleotide phosphate - reduced + 1-acylglycerone 3-phosphate(2-) => h + Nicotinamide adenine dinucleotide phosphate + Lysophosphatidic Acid
